MNXR151389: 13939

Reaction: PMF (MNXM01) [side 1] + alanine (MNXM733981) [side 2] = PMF (MNXM01) [side 2] + alanine (MNXM733981) [side 1]
Mass and charge balanced. Transport between compartments.
Compounds:
- PMF (MNXM01; mnx:PMF), H, charge 1, SMILES [H+]
- alanine (MNXM733981; chebi:16449), C3H7NO2, charge 0, SMILES CC(N)C(=O)O

The same reaction in each source database:
- SABIO-RK 13939#2 (13939): H+ [outside] + Alanine [inside] <=> H+ [inside] + Alanine [outside]
